An enzyme

Reaction:
2 S-adenosyl-L-methionine + glycine = 2 S-adenosyl-L-homocysteine + N,N-dimethylglycine (overall reaction)
(1a) S-adenosyl-L-methionine + glycine = S-adenosyl-L-homocysteine + sarcosine
(1b) S-adenosyl-L-methionine + sarcosine = S-adenosyl-L-homocysteine + N,N-dimethylglycine

Reactions in KEGG:
2 S-Adenosyl-L-methionine + Glycine <=> 2 S-Adenosyl-L-homocysteine + N,N-Dimethylglycine (R10060)
S-Adenosyl-L-methionine + Glycine <=> S-Adenosyl-L-homocysteine + Sarcosine (R00367)
S-Adenosyl-L-methionine + Sarcosine <=> S-Adenosyl-L-homocysteine + N,N-Dimethylglycine (R07243)

Substrates:
S-adenosyl-L-methionine; glycine; sarcosine

Products:
S-adenosyl-L-homocysteine; N,N-dimethylglycine; sarcosine

Pathways:
Glycine, serine and threonine metabolism (map00260)
Metabolic pathways (map01100)

The enzyme described above: glycine/sarcosine N-methyltransferase
EC 2.1.1.156
Class: Transferases > Transferring one-carbon groups > Methyltransferases
Systematic name: S-adenosyl-L-methionine:glycine(or sarcosine) N-methyltransferase [sarcosine(or N,N-dimethylglycine)-forming]
Also called: ApGSMT; glycine-sarcosine methyltransferase; GSMT; GMT; glycine sarcosine N-methyltransferase; S-adenosyl-L-methionine:sarcosine N-methyltransferase

Comment:
Cells of the oxygen-evolving halotolerant cyanobacterium Aphanocthece halophytica synthesize betaine from glycine by a three-step methylation process. This is the first enzyme and it leads to the formation of either sarcosine or N,N-dimethylglycine, which is further methylated to yield betaine (N,N,N-trimethylglycine) by the action of EC 2.1.1.157, sarcosine/dimethylglycine N-methyltransferase. Differs from EC 2.1.1.20, glycine N-methyltransferase, as it can further methylate the product of the first reaction. Acetate, dimethylglycine and S-adenosyl-L-homocysteine can inhibit the reaction [3].

Orthologs:
glycine/sarcosine N-methyltransferase (gsmt, K18896)
glycine/sarcosine/dimethylglycine N-methyltransferase (gsmt-sdmt, K24071)

History:
EC 2.1.1.156 created 2005

References:
Nyyssola A et al. Extreme halophiles synthesize betaine from glycine by methylation. J Biol Chem 275:22196-201 (2000) PMID:10896953
Nyyssola A et al. Characterization of glycine sarcosine N-methyltransferase and sarcosine dimethylglycine N-methyltransferase. Appl Environ Microbiol 67:2044-50 (2001) PMID:11319079
Waditee R et al. Isolation and functional characterization of N-methyltransferases that catalyze betaine synthesis from glycine in a halotolerant photosynthetic organism Aphanothece halophytica. J Biol Chem 278:4932-42 (2003) PMID:12466265
